One subsystem of Fuentealb2016 - Genome-scale metabolic reconstruction (iPF215) of Piscirickettsia salmonis LF-89 (BioModels MODEL1610250000), a genome-scale metabolic model of Piscirickettsia salmonis: 1 reaction.

1. Peptidoglycan subunit synthesis a g
   0.5048 Peptidoglycan polymer (n subunits) -> Peptidoglycan polymer n subunits(g)  (cytoplasm)

Subsystem: 2-biosintesis peptidoglican